Ursin (cpd03696) in ModelSEED biochemistry

formula C12H16O7, charge 0, mass 272.0; SMILES OC[C@H]1O[C@@H](Oc2ccc(O)cc2)[C@H](O)[C@@H](O)[C@@H]1O; InChIKey BJRNKVDFDLYUGJ-RMPHRYRLSA-N

Synonyms: 4-hydroxyphenyl beta-D-glucopyranoside; Arbutin; Hydroquinone-O-beta-D-glucopyranoside; Uvasol; arbutin; hydroquinone O-beta-D-glucopyranoside; hydroquinone-O-beta-D-glucopyranoside; p-hydroxyphenyl beta-D-glucopyranoside

KEGG C06186; MetaCyc HYDROQUINONE-O-BETA-D-GLUCOPYRANOSIDE; ChEBI 18305; BiGG arbt

Formed in:
- UDP-glucose + Quinol => UDP + H+ + Ursin (rxn04022, EC 2.4.1.218)
- H+ [outside] + Ursin [outside] <=> H+ [inside] + Ursin [inside] (rxn12578)
- Quinol + UDP-GLUCOSE => UDP + H+ + Ursin (rxn17567, EC 2.4.1.218)
- Ursin [inside] <=> Ursin [outside] (rxn30248)
- D-Glucose + Quinol => H2O + Ursin (rxn46078)
Consumed in:
- Phosphoenolpyruvate [inside] + Ursin [outside] => Pyruvate [inside] + Arbutin-6P [inside] (rxn05501)
- Ursin + Protein N-pros-phosphohistidine <=> Arbutin-6P + Protein histidine (rxn06860, EC 2.7.1.69)
- Ursin [inside] + BglP-EIIBC-phosphate [outside] <=> Arbutin-6P [outside] + BglP-EIIBC [outside] (rxn11066)
- H+ [inside] + Ursin [outside] + PTSH-PHOSPHORYLATED [inside] <=> Arbutin-6P [inside] + Protein-Histidines [inside] (rxn58406)